A glycan

## Properties
  Mass: 2011.9 (Asn)
  Composition: (GalNAc)2 (GlcNAc)4 (LFuc)1 (Man)3 (S)2 (Asn)1

## Pathways
  Various types of N-glycan biosynthesis (map00513)

## Classification
  Glycan epitopes [br08111.html]

The glycan described above: (GalNAc)2 (GlcNAc)4 (LFuc)1 (Man)3 (S)2 (Asn)1
KEGG glycan G11933

## Cross-references
  CCSD
  GlyTouCan: G29676WX
  JCGGDB: JCGG-STR006218
